Curated chemical-gene interactions, Comparative Toxicogenomics Database
Organism: Bos taurus

The compound results in increased metabolism of protein:
- ALB (PMID 20561512)

Interactions in context:
- Fenton's reagent promotes the reaction [the compound results in increased metabolism of ALB protein] (PMID 20561512)
- the compound inhibits the reaction [Fenton's reagent results in increased metabolism of ALB protein] (PMID 23220003)

Compound: Fructose (MeSH D005632)
